# Propicillin
KEGG drug group DG00536

[Class]
* Antibacterial
* DG01710  beta-Lactam antibiotic
* DG01713  Penicillin skeleton group
* DG01480  Penicillin
* DG01778  beta-Lactamase sensitive penicillin

[Members]
* D08438  Propicillin (BAN)
* D01649  Propicillin potassium (JAN)

[Comment]
* ATC code: J01CE03
